# Rotavirus RNA-directed RNA polymerase
KEGG ortholog K25309
Symbol: VP1
EC: 2.7.7.48

Pathways:
Viral replication (map03240)
Virion - Rotavirus (map03271)

Functional classification:
KEGG Orthology (KO) > Brite Hierarchies > Viral protein families > Viral proteins
Enzymes > 2. Transferases > 2.7  Transferring phosphorus-containing groups > 2.7.7  Nucleotidyltransferases > 2.7.7.48  RNA-directed RNA polymerase
Viral proteins > dsRNA viruses > Rotavirus

Cross-references:
GO: 0003968

References:
Arnoldi F et al. Interaction of rotavirus polymerase VP1 with nonstructural protein NSP5 is stronger than that with NSP2. J Virol 81:2128-37 (2007) doi:10.1128/JVI.01494-06
